Automatic matches of the figure's words to Homo sapiens gene names (unchecked): PI3, PDK1, AKT1, AKT2

Caption: Regulation of TRN mechanosensation. Sustained vibration (green pathway) sensed by integrins, and hypoxia, dauer formation, and high salt (red pathway) sensed by insulin peptides, converge on AKT-1and DAF-16 to modulate touch sensitivity in the anterior TRNs. Dashed connectors indicate that the signaling strength is attenuated by the corresponding signals.
Paper: Modulation of C. elegans Touch Sensitivity Is Integrated at Multiple Levels. , et al. J Neurosci. 2014 May 7;34(19):6522-6536. PMC4012311, Figure 11
Pathway figure: Regulation of TRN mechanosensation
